Relations of Homo sapiens OAF in Comparative Toxicogenomics Database, through Pathway Commons
This database curates links between chemicals and genes. Its gene-to-gene pairs are inferred by rule, often only because both genes are linked to the same chemical, so the cited papers may not show a direct effect.

OAF has its expression controlled by NOG [PMID 27188386].
OAF is affected by 1,1,1-Trichloro-2-(o-chlorophenyl)-2-(p-chlorophenyl)ethane [PMID 18204070]; 2,3,7,8-tetrachlorodibenzodioxine [PMID 19770486, 20106945, 21215274, 34747641]; 2-palmitoylglycerol [PMID 37199045]; Aflatoxin B2 alpha [PMID 30157460]; CGP 52608 [PMID 28238834]; acrylamide [PMID 32763439]; aflatoxin B1 [PMID 19770486, 20106945, 27153756]; all-trans-retinoic acid [PMID 33167477]; aristolochic acid A [PMID 33212167]; atrazine [PMID 22378314]; benzo[a]pyrene [PMID 19770486, 20106945, 22316170, 27901495, 32234424]; bis(2-ethylhexyl) phthalate [PMID 31163220]; bisphenol A [PMID 31601247]; copper(II) sulfate [PMID 19549813]; cyclosporin A [PMID 20106945, 27989131]; dioxygen [PMID 26516004]; dorsomorphin [PMID 27188386]; fulvestrant [PMID 31601247]; paracetamol [PMID 21420995, 29067470, 32479839, 33387578]; quercetin [PMID 21632981]; silicon dioxide [PMID 34973136]; sodium arsenite [PMID 29301061]; sunitinib [PMID 31533062]; urethane [PMID 28818685]; ursodeoxycholic acid [PMID 18422935].
OAF is affected by valproic acid [PMID 26272509, 27188386].
OAF is in a complex with RORA.